EC 3.1.1.1: carboxylesterase (BRENDA) (part 15 of 22)
Reaction: a carboxylic ester + H2O = an alcohol + a carboxylate

Ma, J.; Li, Q.; Song, B.; Liu, D.; Zheng, B.; Zhang, Z.; Feng, Y. Ring-opening polymerization of epsilon-caprolactone catalyzed by a novel thermophilic esterase from the archaeon Archaeoglobus fulgidus (2009), J. Mol. Catal. B, 56, 151-157.
Organisms: Archaeoglobus fulgidus
Protein: AF_1716 (O28558)
Substrates and products: 4-nitrophenyl octanoate + H2O -> 4-nitrophenol + octanoate; epsilon-caprolactone + H2O -> 6-hydroxyhexanoate (the enzyme catalyzes a ring-opening polymerization of epsilon-caprolactone)
Specific activity: 168 µmol/min/mg (pH 8.0, 80°C, substrate: 4-nitrophenyl ctanoate)
pH optimum: 8 (assay at)
Temperature optimum: 80 °C (assay at)
Purification: recombinant enzyme
Application: synthesis (synthesis of poly(epsilon-caprolactone) of lower molecular weight, which can be used as the drug carrier or soft segment of polyurethanes)
Names used: AF1716; AFEST

Wang, Y.; Li, B.; Han, W.; Yang, G.; Zhang, Z.; Feng, Y. Redesigning the active site of a carboxyl esterase from the archaeon Archaeoglobus fulgidus to improve sensitivity to organophosphorus compounds (2012), Process Biochem., 47, 2219-2226.
Organisms: Archaeoglobus fulgidus
Protein: AF_1716 (O28558)
Substrates and products: 4-nitrophenyl dodecanoate + H2O -> 4-nitrophenol + dodecanoate
Inhibitors (-): diazinon; dichlorvos; paraoxon
IC50: 0.0000059 mM for paraoxon (pH 7.1, 50°C); 0.0000508 mM for dichlorvos (pH 7.1, 50°C); 0.0075 mM for diazinon (pH 7.1, 50°C)
Variants: N44S (the sensitivity of the mutant enzyme for the large-sized inhibitor profenofos is 1.3fold of that observed for wild-type enzyme, but for the other inhibitors, the sensitivity decreases); N44S/S48V (1.5fold increase in esterase catalytic activity on 4-nitrophenyl dodecanoate. The sensitivity for the large-sized inhibitors chlorpyrifos, diazinon, triazophos, phoxim, and profenofos increases, which are 2.5-, 2.5-, 4.6-, 3.9-, and 3.1fold of that observed for wild-type AFEST, respectively); S48V (the sensitivity of the mutant enzyme for the smallest inhibitor dichlorvos and medium-sized inhibitor phoxim is 1.6-, and 1.3fold of that observed for wild-type enzyme, respectively and has no obvious changes in the sensitivity towards paraoxon and large inhibitors (e.g., chlorpyrifos, triazophos, and profenofos). The IC50 of S48V for the large inhibitor diazinon is 1.9fold of that observed for wild-type enzyme)
pH optimum: 7.1 (assay at)
Temperature optimum: 50 °C (assay at)
Thermal stability: 37 °C (half-life for wild-type enzyme: 17 d, half-life for mutant enzyme N44S/S48V: 15 d)
Cloning: expression in Escherichia coli
Application: analysis (wild-type enzyme and mutant enzyme N44S/S48V have the potential to be a biosensor for pesticide detection)
Names used: AF1716; AFEST

DAuria, S.; Herman, P.; Lakowicz, J.; Bertoli, E.; Tanfani, F.; Rossi, M.; Manco, G. The thermophilic esterase from Archaeoglobus fulgidus: Structure and conformational dynamics at high temperature (2000), Proteins Struct. Funct. Genet., 38, 351-360.
Organisms: Archaeoglobus fulgidus
Protein: AF_1716 (O28558)
Temperature optimum: 80 °C
Thermal stability: between 20°C and 60°C a small but significant decrease of the beta-sheet bands occurrs, indicating a partial loss of beta-sheets. This suggests the presence of a temperature-sensitive beta-sheet. The increase in temperature from 60°C to 98°C induces a decrease of alpha-helix and beta-sheet bands which are still detected at 98°C indicating that at this temperature some secondary structure elements of the protein remain intact. The conformational dynamics of the esterase investigated by frequency-domain fluorometry and anisotropy decays show that the temperature affects the protein conformational dynamics
Names used: AFEST

Zhou, X.; Wang, H.; Zhang, Y.; Gao, L.; Feng, Y. Alteration of substrate specificities of thermophilic alpha/beta hydrolases through domain swapping and domain interface optimization (2012), Acta Biochim. Biophys. Sin., 44, 965-973.
Organisms: Archaeoglobus fulgidus
Substrates and products: 4-nitrophenyl acetate + H2O -> 4-nitrophenol + acetate; 4-nitrophenyl butanoate + H2O -> 4-nitrophenol + butanoate; 4-nitrophenyl decanoate + H2O -> 4-nitrophenol + decanoate; 4-nitrophenyl dodecanoate + H2O -> 4-nitrophenol + dodecanoate; 4-nitrophenyl hexadecanoate + H2O -> 4-nitrophenol + hexadecanoate; 4-nitrophenyl octanoate + H2O -> 4-nitrophenol + octanoate; 4-nitrophenyl tetradecanoate + H2O -> 4-nitrophenol + tetradecanoate
KM: 0.0327 mM for 4-nitrophenyl butanoate (80°C, pH 8.0, wild-type enzyme); 0.0768 mM for 4-nitrophenyl acetate (80°C, pH 8.0, wild-type enzyme); 0.289 mM for 4-nitrophenyl octanoate (80°C, pH 8.0, wild-type enzyme); 0.507 mM for 4-nitrophenyl hexadecanoate (80°C, pH 8.0, wild-type enzyme); 0.651 mM for 4-nitrophenyl decanoate (80°C, pH 8.0, wild-type enzyme); 0.654 mM for 4-nitrophenyl dodecanoate (80°C, pH 8.0, wild-type enzyme); 1.054 mM for 4-nitrophenyl tetradecanoate (80°C, pH 8.0, wild-type enzyme)
kcat: 5.3 s-1 for 4-nitrophenyl hexadecanoate (80°C, pH 8.0, wild-type enzyme); 42.3 s-1 for 4-nitrophenyl tetradecanoate (80°C, pH 8.0, wild-type enzyme); 120 s-1 for 4-nitrophenyl acetate (80°C, pH 8.0, wild-type enzyme); 128 s-1 for 4-nitrophenyl dodecanoate (80°C, pH 8.0, wild-type enzyme); 277 s-1 for 4-nitrophenyl butanoate (80°C, pH 8.0, wild-type enzyme); 477 s-1 for 4-nitrophenyl decanoate (80°C, pH 8.0, wild-type enzyme); 831 s-1 for 4-nitrophenyl octanoate (80°C, pH 8.0, wild-type enzyme)
kcat/KM: 10 mM-1 s-1 for 4-nitrophenyl hexadecanoate (80°C, pH 8.0, wild-type enzyme); 40 mM-1 s-1 for 4-nitrophenyl tetradecanoate (80°C, pH 8.0, wild-type enzyme); 200 mM-1 s-1 for 4-nitrophenyl dodecanoate (80°C, pH 8.0, wild-type enzyme); 700 mM-1 s-1 for 4-nitrophenyl decanoate (80°C, pH 8.0, wild-type enzyme); 1600 mM-1 s-1 for 4-nitrophenyl acetate (80°C, pH 8.0, wild-type enzyme); 2900 mM-1 s-1 for 4-nitrophenyl octanoate (80°C, pH 8.0, wild-type enzyme); 8500 mM-1 s-1 for 4-nitrophenyl butanoate (80°C, pH 8.0, wild-type enzyme)
Variants: construction of chimeras of a carboxylesterase (EC 3.1.1.1) from Archaeoglobus fulgidus and an acylpeptide hydrolase (EC 3.4.19.1) from Aeropyrum pernix K1. Their activities to hydrolyze 4-nitrophenyl esters (pNP) with different acyl chain lengths is explored. The chimeras inherit the thermophilic property of both parents. The substrate-binding domain is the dominant factor on enzyme substrate specificity, and the optimization of the newly formed domain interface is an important guarantee for successful domain swapping of proteins with low-sequence homology
pH optimum: 7-7.5 (wild-type enzyme)
pH range: 6-10.5 (pH 6.0: about 50% of maximal activity, pH 10.5: about 50% of maximal activity, wild-type enzyme)
Temperature optimum: 80 °C (wild-type enzyme)
Temperature range: 60-90 °C (60°C: about 55% of maximal activity, 90°C: about 85% of maximal activity, wild-type enzyme)
Cloning: expression in Escherichia coli of chimeras of a carboxylesterase (EC 3.1.1.1) from Archaeoglobus fulgidus and an acylpeptide hydrolase (EC 3.4.19.1) from Aeropyrum pernix K1
Purification: purification of chimeras of a carboxylesterase (EC 3.1.1.1) from Archaeoglobus fulgidus and an acylpeptide hydrolase (EC 3.4.19.1) from Aeropyrum pernix K1

Liu, J.W.; Verger, D.; Carr, P.D.; Yang, H.; Ollis, D.L. Expression, purification and preliminary crystallographic studies of a hyperthermophilic esterase from Archaeoglobus fulgidus (2000), Acta Crystallogr. Sect. D, 56, 900-901.
Organisms: Archaeoglobus fulgidus
Crystal structure: crystals diffract to 2.8 A and belong to space group I222 or I2(1)2(1)2(1), with unit-cell parameters a = 155.6, b = 155.0, c = 162.4 A

Mei, Y.; Peng, N.; Zhao, S.; Hu, Y.; Wang, H.; Liang, Y.; She, Q. Exceptional thermal stability and organic solvent tolerance of an esterase expressed from a thermophilic host (2012), Appl. Microbiol. Biotechnol., 93, 1965-1974.
Organisms: Sulfolobus islandicus, Sulfolobus islandicus Rey15A
Protein: SiRe_0290 (F0NDQ1) [Sulfolobus islandicus, Sulfolobus islandicus Rey15A]
Substrates and products: 4-nitrophenyl butanoate + H2O -> 4-nitrophenol + butanoate [Sulfolobus islandicus]; 4-nitrophenyl decanoate + H2O -> 4-nitrophenol + decanoate [Sulfolobus islandicus]; 4-nitrophenyl dodecanoate + H2O -> 4-nitrophenol + dodecanoate [Sulfolobus islandicus, Sulfolobus islandicus Rey15A]; 4-nitrophenyl hexanoate + H2O -> 4-nitrophenol + hexanoate [Sulfolobus islandicus, Sulfolobus islandicus Rey15A]; 4-nitrophenyl octanoate + H2O -> 4-nitrophenol + octanoate [Sulfolobus islandicus, Sulfolobus islandicus Rey15A]; 4-nitrophenyl palmitate + H2O -> 4-nitrophenol + palmitate [Sulfolobus islandicus]; 4-nitrophenyl pentanoate + H2O -> 4-nitrophenol + pentanoate [Sulfolobus islandicus, Sulfolobus islandicus Rey15A]; recombinant enzyme expressed in Escherichia coli and recombinant enzyme expressed in Sulfolobus solfataricus show the same catalytic properties [Sulfolobus islandicus, Sulfolobus islandicus Rey15A]
Inhibitors (-): dithiothreitol (1 mM, 14% loss of activity (recombinant enzyme expressed in Sulfolobus solfataricus). 1 mM, 19% loss of activity (recombinant enzyme expressed in Escherichia coli as thioredoxin-free form (EcSisEstA I)). 1 mM, 23% loss of activity (recombinant enzyme expressed in Escherichia coli as a thioredoxin-EstA fusion protein (EcSisEstA II))) [Sulfolobus islandicus]; EDTA (5 mM, 42% loss of activity (recombinant enzyme expressed in Sulfolobus solfataricus). 5 mM, 69% loss of activity (recombinant enzyme expressed in Escherichia coli as thioredoxin-free form (EcSisEstA I)). 5 mM, 65% loss of activity (recombinant enzyme expressed in Escherichia coli as a thioredoxin-EstA fusion protein (EcSisEstA II))) [Sulfolobus islandicus]; mercaptoethanol (5 mM, 15% loss of activity (recombinant enzyme expressed in Sulfolobus solfataricus). 5 mM, 25% loss of activity (recombinant enzyme expressed in Escherichia coli as thioredoxin-free form (EcSisEstA I)). 5 mM, 22% loss of activity (recombinant enzyme expressed in Escherichia coli as a thioredoxin-EstA fusion protein (EcSisEstA II))) [Sulfolobus islandicus]; PMSF (1 mM, 79% loss of activity (recombinant enzyme expressed in Sulfolobus solfataricus). 1 mM, 89% loss of activity (recombinant enzyme expressed in Escherichia coli as thioredoxin-free form (EcSisEstA I)). 1 mM, 81% loss of activity (recombinant enzyme expressed in Escherichia coli as a thioredoxin-EstA fusion protein (EcSisEstA II))) [Sulfolobus islandicus]; Urea (5 mM, 16% loss of activity (recombinant enzyme expressed in Sulfolobus solfataricus). 5 mM, 17% loss of activity (recombinant enzyme expressed in Escherichia coli as thioredoxin-free form (EcSisEstA I)). 5 mM, 10% loss of activity (recombinant enzyme expressed in Escherichia coli as a thioredoxin-EstA fusion protein (EcSisEstA II))) [Sulfolobus islandicus]
KM: 0.0191 mM for 4-nitrophenyl decanoate (pH 8.0, temperature not specified in the publication, recombinant enzyme expressed in Escherichia coli as thioredoxin-free form (EcSisEstA I)) [Sulfolobus islandicus]; 0.0203 mM for 4-nitrophenyl decanoate (pH 8.0, temperature not specified in the publication, recombinant enzyme expressed in Escherichia coli as a thioredoxin-EstA fusion protein (EcSisEstA II)) [Sulfolobus islandicus]; 0.0219 mM for 4-nitrophenyl hexanoate (pH 8.0, temperature not specified in the publication, recombinant enzyme expressed in Escherichia coli as a thioredoxin-EstA fusion protein (EcSisEstA II)) [Sulfolobus islandicus]; 0.0239 mM for 4-nitrophenyl hexanoate (pH 8.0, temperature not specified in the publication, recombinant enzyme expressed in Escherichia coli as thioredoxin-free form (EcSisEstA I)) [Sulfolobus islandicus]; 0.0241 mM for 4-nitrophenyl butanoate (pH 8.0, temperature not specified in the publication, recombinant enzyme expressed in Escherichia coli as thioredoxin-free form (EcSisEstA I)) [Sulfolobus islandicus]; 0.0254 mM for 4-nitrophenyl butanoate (pH 8.0, temperature not specified in the publication, recombinant enzyme expressed in Escherichia coli as a thioredoxin-EstA fusion protein (EcSisEstA II)) [Sulfolobus islandicus]; 0.0331 mM for 4-nitrophenyl hexanoate (pH 8.0, temperature not specified in the publication, recombinant enzyme expressed in Sulfolobus solfataricus) [Sulfolobus islandicus]; 0.0356 mM for 4-nitrophenyl butanoate (pH 8.0, temperature not specified in the publication, recombinant enzyme expressed in Sulfolobus solfataricus) [Sulfolobus islandicus]; 0.0361 mM for 4-nitrophenyl decanoate (pH 8.0, temperature not specified in the publication, recombinant enzyme expressed in Sulfolobus solfataricus) [Sulfolobus islandicus]; 0.227 mM for 4-nitrophenyl palmitate (pH 8.0, temperature not specified in the publication, recombinant enzyme expressed in Escherichia coli as thioredoxin-free form (EcSisEstA I)) [Sulfolobus islandicus]; 0.252 mM for 4-nitrophenyl palmitate (pH 8.0, temperature not specified in the publication, recombinant enzyme expressed in Escherichia coli as a thioredoxin-EstA fusion protein (EcSisEstA II)) [Sulfolobus islandicus]; 0.61 mM for 4-nitrophenyl palmitate (pH 8.0, temperature not specified in the publication, recombinant enzyme expressed in Sulfolobus solfataricus) [Sulfolobus islandicus]
kcat: 285 s-1 for 4-nitrophenyl palmitate (pH 8.0, temperature not specified in the publication, recombinant enzyme expressed in Escherichia coli as thioredoxin-free form (EcSisEstA I)) [Sulfolobus islandicus]; 296 s-1 for 4-nitrophenyl palmitate (pH 8.0, temperature not specified in the publication, recombinant enzyme expressed in Escherichia coli as a thioredoxin-EstA fusion protein (EcSisEstA II)) [Sulfolobus islandicus]; 508 s-1 for 4-nitrophenyl decanoate (pH 8.0, temperature not specified in the publication, recombinant enzyme expressed in Escherichia coli as thioredoxin-free form (EcSisEstA I)) [Sulfolobus islandicus]; 526 s-1 for 4-nitrophenyl decanoate (pH 8.0, temperature not specified in the publication, recombinant enzyme expressed in Escherichia coli as a thioredoxin-EstA fusion protein (EcSisEstA II)) [Sulfolobus islandicus]; 764 s-1 for 4-nitrophenyl butanoate (pH 8.0, temperature not specified in the publication, recombinant enzyme expressed in Escherichia coli as a thioredoxin-EstA fusion protein (EcSisEstA II)) [Sulfolobus islandicus]; 803 s-1 for 4-nitrophenyl butanoate (pH 8.0, temperature not specified in the publication, recombinant enzyme expressed in Escherichia coli as thioredoxin-free form (EcSisEstA I)) [Sulfolobus islandicus]; 1032 s-1 for 4-nitrophenyl hexanoate (pH 8.0, temperature not specified in the publication, recombinant enzyme expressed in Escherichia coli as a thioredoxin-EstA fusion protein (EcSisEstA II)) [Sulfolobus islandicus]; 1080 s-1 for 4-nitrophenyl palmitate (pH 8.0, temperature not specified in the publication, recombinant enzyme expressed in Sulfolobus solfataricus) [Sulfolobus islandicus]; 1124 s-1 for 4-nitrophenyl decanoate (pH 8.0, temperature not specified in the publication, recombinant enzyme expressed in Sulfolobus solfataricus) [Sulfolobus islandicus]; 1228 s-1 for 4-nitrophenyl hexanoate (pH 8.0, temperature not specified in the publication, recombinant enzyme expressed in Escherichia coli as thioredoxin-free form (EcSisEstA I)) [Sulfolobus islandicus]; 1756 s-1 for 4-nitrophenyl butanoate (pH 8.0, temperature not specified in the publication, recombinant enzyme expressed in Sulfolobus solfataricus) [Sulfolobus islandicus]; 2003 s-1 for 4-nitrophenyl hexanoate (pH 8.0, temperature not specified in the publication, recombinant enzyme expressed in Sulfolobus solfataricus) [Sulfolobus islandicus]
kcat/KM: 1200 mM-1 s-1 for 4-nitrophenyl palmitate (pH 8.0, temperature not specified in the publication, recombinant enzyme expressed in Escherichia coli as a thioredoxin-EstA fusion protein (EcSisEstA II)) [Sulfolobus islandicus]; 1300 mM-1 s-1 for 4-nitrophenyl palmitate (pH 8.0, temperature not specified in the publication, recombinant enzyme expressed in Escherichia coli as thioredoxin-free form (EcSisEstA I)) [Sulfolobus islandicus]; 1800 mM-1 s-1 for 4-nitrophenyl palmitate (pH 8.0, temperature not specified in the publication, recombinant enzyme expressed in Sulfolobus solfataricus) [Sulfolobus islandicus]; 25900 mM-1 s-1 for 4-nitrophenyl decanoate (pH 8.0, temperature not specified in the publication, recombinant enzyme expressed in Escherichia coli as a thioredoxin-EstA fusion protein (EcSisEstA II)) [Sulfolobus islandicus]; 26600 mM-1 s-1 for 4-nitrophenyl decanoate (pH 8.0, temperature not specified in the publication, recombinant enzyme expressed in Escherichia coli as thioredoxin-free form (EcSisEstA I)) [Sulfolobus islandicus]; 30200 mM-1 s-1 for 4-nitrophenyl butanoate (pH 8.0, temperature not specified in the publication, recombinant enzyme expressed in Escherichia coli as a thioredoxin-EstA fusion protein (EcSisEstA II)) [Sulfolobus islandicus]; 31200 mM-1 s-1 for 4-nitrophenyl decanoate (pH 8.0, temperature not specified in the publication, recombinant enzyme expressed in Sulfolobus solfataricus) [Sulfolobus islandicus]; 33300 mM-1 s-1 for 4-nitrophenyl butanoate (pH 8.0, temperature not specified in the publication, recombinant enzyme expressed in Escherichia coli as thioredoxin-free form (EcSisEstA I)) [Sulfolobus islandicus]; 47200 mM-1 s-1 for 4-nitrophenyl hexanoate (pH 8.0, temperature not specified in the publication, recombinant enzyme expressed in Escherichia coli as a thioredoxin-EstA fusion protein (EcSisEstA II)) [Sulfolobus islandicus]; 49300 mM-1 s-1 for 4-nitrophenyl butanoate (pH 8.0, temperature not specified in the publication, recombinant enzyme expressed in Sulfolobus solfataricus) [Sulfolobus islandicus]; 51300 mM-1 s-1 for 4-nitrophenyl hexanoate (pH 8.0, temperature not specified in the publication, recombinant enzyme expressed in Escherichia coli as thioredoxin-free form (EcSisEstA I)) [Sulfolobus islandicus]; 60400 mM-1 s-1 for 4-nitrophenyl hexanoate (pH 8.0, temperature not specified in the publication, recombinant enzyme expressed in Sulfolobus solfataricus) [Sulfolobus islandicus]
Subunits: dimer (2 * 33000, SDS-PAGE, recombinant enzyme expressed in Sulfolobus solfataricus, dimer) [Sulfolobus islandicus]
Molecular weight: 33000 Da (2 * 33000, SDS-PAGE, recombinant enzyme expressed in Sulfolobus solfataricus, dimer) [Sulfolobus islandicus]; 67000 Da (gel filtration, native PAGE, recombinant enzyme expressed in Sulfolobus solfataricus, dimer) [Sulfolobus islandicus]
Thermal stability: 70 °C (24 h, recombinant enzyme expressed in Sulfolobus solfataricus retains more than 85% of its activity) [Sulfolobus islandicus]; 90 °C (half-life of recombinant enzyme expressed in Sulfolobus solfataricus: 16 h. Recombinant enzyme expressed in Escherichia coli loses about 50% of its activity) [Sulfolobus islandicus]
Organic solvents: 1-butanol (30% v/v, recombinant enzyme expressed in Sulfolobus solfataricus shows 36% residual activity. The recombinant enzyme expressed in Escherichia coli as thioredoxin-free form (EcSisEstA I) shows 18% residual activity. The recombinant enzyme expressed in Escherichia coli as a thioredoxin-EstA fusion protein (EcSisEstA II) shows 29% residual activity) [Sulfolobus islandicus]; 1-propanol (30% v/v, recombinant enzyme expressed in Sulfolobus solfataricus shows 76% residual activity. The recombinant enzyme expressed in Escherichia coli as thioredoxin-free form (EcSisEstA I) shows 32% residual activity. The recombinant enzyme expressed in Escherichia coli as a thioredoxin-EstA fusion protein (EcSisEstA II) shows 39% residual activity) [Sulfolobus islandicus]; 2-propanol (30% v/v, recombinant enzyme expressed in Sulfolobus solfataricus shows 95% residual activity. The recombinant enzyme expressed in Escherichia coli as thioredoxin-free form (EcSisEstA I) shows 30% residual activity. The recombinant enzyme expressed in Escherichia coli as a thioredoxin-EstA fusion protein (EcSisEstA II) shows 35% residual activity) [Sulfolobus islandicus]; Acetone (30% v/v, recombinant enzyme expressed in Sulfolobus solfataricus shows 91% residual activity. The recombinant enzyme expressed in Escherichia coli as thioredoxin-free form (EcSisEstA I) shows 63% residual activity. The recombinant enzyme expressed in Escherichia coli as a thioredoxin-EstA fusion protein (EcSisEstA II) shows 81% residual activity) [Sulfolobus islandicus]; acetonitrile (30% v/v, recombinant enzyme expressed in Sulfolobus solfataricus shows 77% residual activity. The recombinant enzyme expressed in Escherichia coli as thioredoxin-free form (EcSisEstA I) shows 40% residual activity. The recombinant enzyme expressed in Escherichia coli as a thioredoxin-EstA fusion protein (EcSisEstA II) shows 50% residual activity) [Sulfolobus islandicus]; chloroform (30% v/v, complete inactivation of recombinant enzyme expressed in Sulfolobus solfataricus or Escherichia coli) [Sulfolobus islandicus]; DMSO (30% v/v, recombinant enzyme expressed in Sulfolobus solfataricus shows 98% residual activity. The recombinant enzyme expressed in Escherichia coli as thioredoxin-free form (EcSisEstA I) shows 73% residual activity. The recombinant enzyme expressed in Escherichia coli as a thioredoxin-EstA fusion protein (EcSisEstA II) shows 81% residual activity) [Sulfolobus islandicus]; Ethanol (up to 30% v/v, activity of recombinant enzyme expressed in Sulfolobus solfataricus is not affected or slightly increased. The recombinant enzyme expressed in Escherichia coli shows about 40% residual activity) [Sulfolobus islandicus]; hexane (30% v/v, recombinant enzyme expressed in Sulfolobus solfataricus shows 36% residual activity. The recombinant enzyme expressed in Escherichia coli as thioredoxin-free form (EcSisEstA I) shows 10% residual activity. The recombinant enzyme expressed in Escherichia coli as a thioredoxin-EstA fusion protein (EcSisEstA II) shows 9% residual activity) [Sulfolobus islandicus]; isoamyl alcohol (30% v/v, recombinant enzyme expressed in Sulfolobus solfataricus shows 36% residual activity. The recombinant enzyme expressed in Escherichia coli as thioredoxin-free form (EcSisEstA I) shows 8% residual activity. The recombinant enzyme expressed in Escherichia coli as a thioredoxin-EstA fusion protein (EcSisEstA II) shows 9% residual activity) [Sulfolobus islandicus]; Methanol (30% v/v, activity of recombinant enzyme expressed in Sulfolobus solfataricus is not affected. The recombinant enzyme expressed in Escherichia coli as thioredoxin-free form (EcSisEstA I) shows 61% residual activity. The recombinant enzyme expressed in Escherichia coli as a thioredoxin-EstA fusion protein (EcSisEstA II) shows 76% residual activity) [Sulfolobus islandicus]
Cloning: expression in Escherichia coli as thioredoxin-free form (EcSisEstA I) and as thioredoxin-EstA fusion protein (EcSisEstA II). Expression in Sulfolobus islandicus E233S, a DELTASpyrEF DELTAlacS mutant constructed from Sulfolobus islandicus REY15A. Expressing the enzyme in a mesophilic host renders the enzyme much less thermoactive [Sulfolobus islandicus]
Names used: EstA [Sulfolobus islandicus]; SiRe0290 [Sulfolobus islandicus]

Del Vecchio, P.; Graziano, G.; Granata, V.; Barone, G.; Mandrich, L.; Rossi, M.; Manco, G. Denaturing action of urea and guanidine hydrochloride towards two thermophilic esterases (2002), Biochem. J., 367, 857-863.
Organisms: Archaeoglobus fulgidus
Protein: AF_1716 (O28558)
Organic solvents: guanidine-HCl (half-completion of the unfolding transition: 2.0-2.1 M); urea (half-completion of the unfolding transition at 7.1 M)

Kim, S.; Lee, S.B. Thermostable esterase from a thermoacidophilic archaeon: purification and characterization for enzymatic resolution of a chiral compound (2004), Biosci. Biotechnol. Biochem., 68, 2289-2298.
Organisms: Saccharolobus solfataricus, Saccharolobus solfataricus P2
Protein: lipP-1 (Q97VW1) [Saccharolobus solfataricus, Saccharolobus solfataricus P2]
Substrates and products: (R)-2-(3-benzoylphenyl)propanoic methyl ester + H2O -> methanol + (R)-2-(3-benzoylphenyl)propanoate (when tested with the racemic substrate, the enzyme leads to the production of the R-configured acid with an enantiomeric excess of 80% at the conversion rate of 20% in 32 h) [Saccharolobus solfataricus]; 4-nitrophenyl acetate + H2O -> 4-nitrophenol + acetate [Saccharolobus solfataricus, Saccharolobus solfataricus P2]; 4-nitrophenyl acetate + H2O -> 4-nitrophenol + acetate (hydrolysis at about 70% compared to activity with 4-nitrophenyl pentanoate) [Saccharolobus solfataricus, Saccharolobus solfataricus P2]; 4-nitrophenyl butanoate + H2O -> 4-nitrophenol + butanoate (hydrolysis at about 90% compared to activity with 4-nitrophenyl pentanoate) [Saccharolobus solfataricus]; 4-nitrophenyl decanoate + H2O -> 4-nitrophenol + decanoate (hydrolysis at about 50% compared to activity with 4-nitrophenyl pentanoate) [Saccharolobus solfataricus]; 4-nitrophenyl dodecanoate + H2O -> 4-nitrophenol + dodecanoate [Saccharolobus solfataricus]; 4-nitrophenyl dodecanoate + H2O -> 4-nitrophenol + dodecanoate (hydrolysis at about 30% compared to activity with 4-nitrophenyl pentanoate) [Saccharolobus solfataricus]; 4-nitrophenyl hexadecanoate + H2O -> 4-nitrophenol + hexadecanoate [Saccharolobus solfataricus]; 4-nitrophenyl hexadecanoate + H2O -> 4-nitrophenol + hexadecanoate (hydrolysis at less than 10% compared to activity with 4-nitrophenyl pentanoate) [Saccharolobus solfataricus]; 4-nitrophenyl hexanoate + H2O -> 4-nitrophenol + hexanoate [Saccharolobus solfataricus, Saccharolobus solfataricus P2]; 4-nitrophenyl hexanoate + H2O -> 4-nitrophenol + hexanoate (hydrolysis at about 90% compared to activity with 4-nitrophenyl pentanoate) [Saccharolobus solfataricus]; 4-nitrophenyl octanoate + H2O -> 4-nitrophenol + octanoate (hydrolysis at about 75% compared to activity with 4-nitrophenyl pentanoate) [Saccharolobus solfataricus]; 4-nitrophenyl pentanoate + H2O -> 4-nitrophenol + pentanoate [Saccharolobus solfataricus, Saccharolobus solfataricus P2]; 4-nitrophenyl propanoate + H2O -> 4-nitrophenol + propanoate (hydrolysis at about 85% compared to activity with 4-nitrophenyl pentanoate) [Saccharolobus solfataricus]; 4-nitrophenyl tetradecanoate + H2O -> 4-nitrophenol + tetradecanoate (hydrolysis at less tha 10% compared to activity with 4-nitrophenyl pentanoate) [Saccharolobus solfataricus]; methyl (-)-2-(3-benzoylphenyl)propionate + H2O -> (-)-2-(3-benzoylphenyl)propionate + methanol [Saccharolobus solfataricus]; broad substrate specificities toward various p-nitrophenyl esters ranging from C2 to C16. The activity of the enzyme decreases slowly from 4-nitrophenyl hexanoate to 4-nitrophenyl dodecanoate and is very low for 4-nitrophenyl 4-nitrophenyl hexadecanoate [Saccharolobus solfataricus, Saccharolobus solfataricus P2]
Activators (+): ethanol (5% (w/v), 1.1fold activation) [Saccharolobus solfataricus]; Tween 60 (5% (w/v), 1.6fold activation) [Saccharolobus solfataricus]
Inhibitors (-): 1-butanol (5% (v/v), 95% inhibition; 5% (w/v), 95% inhibition) [Saccharolobus solfataricus]; 1-propanol (5% (v/v), 91% inhibition; 5% (w/v), 91% inhibition) [Saccharolobus solfataricus]; 2-butanol (10% (v/v), 52% inhibition; 10% (w/v), 42% inhibition) [Saccharolobus solfataricus]; 2-mercaptoethanol (1 mM, 8% inhibition) [Saccharolobus solfataricus]; 2-propanol (10% (v/v), 94% inhibition; 5% (w/v), 58% inhibition. 10% (w/v), 94% inhibition) [Saccharolobus solfataricus]; acetone (10% (v/v), 88% inhibition; 10% (w/v), 88% inhibition) [Saccharolobus solfataricus]; acetonitrile (10% (w/v), 61% inhibition; 5% (v/v), 61% inhibition) [Saccharolobus solfataricus]; diethyl 4-nitrophenyl phosphate (1 mM, 70% inhibition) [Saccharolobus solfataricus]; diethyl dicarbonate (1 mM, 19% inhibition) [Saccharolobus solfataricus]; Diethyl p-nitrophenyl phosphate (1 mM, 70% inhibition) [Saccharolobus solfataricus]; DMSO (10% (w/v), 66% inhibition; 5% (v/v), 58% inhibition) [Saccharolobus solfataricus]; eserine (1 mM, 12% inhibition) [Saccharolobus solfataricus]; HgCl2 (1 mM, 53% inhibition) [Saccharolobus solfataricus]; methanol (10% (v/v), 93% inhibition; 5% (w/v), 94% inhibition) [Saccharolobus solfataricus]; no inhibition by EDTA [Saccharolobus solfataricus]; phenylmethylsulfonyl fluoride (1 mM, 72% inhibition) [Saccharolobus solfataricus]; Triton X-100 (10% (v/v), 92% inhibition; 10% (w/v), 92% inhibition) [Saccharolobus solfataricus]; Tween (5% (v/v), 94% inhibition) [Saccharolobus solfataricus]; Tween 20 (5% (w/v), 94% inhibition) [Saccharolobus solfataricus]; Tween 50 (10% (v/v), 49% inhibition) [Saccharolobus solfataricus]; Tween 60 (10% (w/v), 49% inhibition) [Saccharolobus solfataricus]; Tween 80 (5% (w/v), 8% inhibition) [Saccharolobus solfataricus]
KM: 2.1 mM for 4-nitrophenyl pentanoate (pH 7.0, 70°C) [Saccharolobus solfataricus]; 2.1 mM for 4-nitrophenyl pentanoate (70°C, pH 7.2) [Saccharolobus solfataricus]; 2.5 mM for 4-nitrophenyl acetate (pH 7.0, 70°C) [Saccharolobus solfataricus]; 2.5 mM for 4-nitrophenyl acetate (70°C, pH 7.2) [Saccharolobus solfataricus]; 4.8 mM for 4-nitrophenyl hexadecanoate (pH 7.0, 70°C) [Saccharolobus solfataricus]; 4.8 mM for 4-nitrophenyl hexadecanoate (70°C, pH 7.2) [Saccharolobus solfataricus]; 14.5 mM for 4-nitrophenyl octanoate (pH 7.0, 70°C) [Saccharolobus solfataricus]; 14.5 mM for 4-nitrophenyl hexanoate (70°C, pH 7.2) [Saccharolobus solfataricus]; 67.5 mM for 4-nitrophenyl dodecanoate (pH 7.0, 70°C) [Saccharolobus solfataricus]; 67.6 mM for 4-nitrophenyl dodecanoate (70°C, pH 7.2) [Saccharolobus solfataricus]
kcat: 3.8 s-1 for 4-nitrophenyl hexadecanoate (70°C, pH 7.2) [Saccharolobus solfataricus]; 3.8 s-1 for 4-nitrophenyl hexadecanoate (pH 7.0, 70°C) [Saccharolobus solfataricus]; 45.3 s-1 for 4-nitrophenyl acetate (70°C, pH 7.2) [Saccharolobus solfataricus]; 45.3 s-1 for 4-nitrophenyl acetate (pH 7.0, 70°C) [Saccharolobus solfataricus]; 46.3 s-1 for 4-nitrophenyl pentanoate (70°C, pH 7.2) [Saccharolobus solfataricus]; 46.3 s-1 for 4-nitrophenyl pentanoate (pH 7.0, 70°C) [Saccharolobus solfataricus]; 78 s-1 for 4-nitrophenyl dodecanoate (70°C, pH 7.2) [Saccharolobus solfataricus]; 78 s-1 for 4-nitrophenyl dodecanoate (pH 7.0, 70°C) [Saccharolobus solfataricus]; 79.3 s-1 for 4-nitrophenyl hexanoate (70°C, pH 7.2) [Saccharolobus solfataricus]; 79.3 s-1 for 4-nitrophenyl octanoate (pH 7.0, 70°C) [Saccharolobus solfataricus]
kcat/KM: 0.7 mM-1 s-1 for 4-nitrophenyl hexadecanoate (pH 7.0, 70°C) [Saccharolobus solfataricus]; 0.7 mM-1 s-1 for 4-nitrophenyl hexadecanoate (70°C, pH 7.2) [Saccharolobus solfataricus]; 1.2 mM-1 s-1 for 4-nitrophenyl dodecanoate (pH 7.0, 70°C) [Saccharolobus solfataricus]; 1.2 mM-1 s-1 for 4-nitrophenyl dodecanoate (70°C, pH 7.2) [Saccharolobus solfataricus]; 5.1 mM-1 s-1 for 4-nitrophenyl octanoate (pH 7.0, 70°C) [Saccharolobus solfataricus]; 5.1 mM-1 s-1 for 4-nitrophenyl hexanoate (70°C, pH 7.2) [Saccharolobus solfataricus]; 16.2 mM-1 s-1 for 4-nitrophenyl acetate (pH 7.0, 70°C) [Saccharolobus solfataricus]; 16.2 mM-1 s-1 for 4-nitrophenyl acetate (70°C, pH 7.2) [Saccharolobus solfataricus]; 21.1 mM-1 s-1 for 4-nitrophenyl pentanoate (pH 7.0, 70°C) [Saccharolobus solfataricus]; 21.1 mM-1 s-1 for 4-nitrophenyl pentanoate (70°C, pH 7.2) [Saccharolobus solfataricus]
Specific activity: 3133 µmol/min/mg (70°C, pH 7.2) [Saccharolobus solfataricus]
Localisation: intracellular [Saccharolobus solfataricus]
Subunits: trimer (x * 32000) [Saccharolobus solfataricus]; trimer (3 * 32000) [Saccharolobus solfataricus]; trimer (3 * 33428, calculated from sequence) [Saccharolobus solfataricus]
Molecular weight: 32000 Da (x * 32000) [Saccharolobus solfataricus]; 32000 Da (3 * 32000) [Saccharolobus solfataricus]; 33428 Da (3 * 33428, calculated from sequence) [Saccharolobus solfataricus]
pH optimum: 7.2 (assay at) [Saccharolobus solfataricus]; 7.4 [Saccharolobus solfataricus]
pH range: 6.5-10 (pH 6.5: about 40% of maximal activity, pH 10.0: about 50% of maximal activity) [Saccharolobus solfataricus]
Temperature optimum: 70 °C (assay at) [Saccharolobus solfataricus]; 80 °C [Saccharolobus solfataricus]
Temperature range: 40-90 °C (40°C: about 50% of maximal activity, 90°C: about 70% of maximal activity) [Saccharolobus solfataricus]; 60-90 °C (60°C: about 60% of maximal activity, 90°C: about 70% of maximal activity) [Saccharolobus solfataricus]
Thermal stability: 60 °C (2 h, less than 10% loss of activity) [Saccharolobus solfataricus]; 70 °C (2 h, less than 10% loss of activity) [Saccharolobus solfataricus]; 80 °C (half-life: 40 min) [Saccharolobus solfataricus]
Cloning: expressed in Escherichia coli [Saccharolobus solfataricus]; expression in Escherichia coli as a 6His-tagged fusion protein [Saccharolobus solfataricus]
Purification: recombinant enzyme [Saccharolobus solfataricus]
Application: synthesis (synthesis of chiral compounds) [Saccharolobus solfataricus]; synthesis (the enzyme can be used for application in the synthesis of chiral compounds) [Saccharolobus solfataricus]
Names used: ESt3 [Saccharolobus solfataricus]; Est3 esterase [Saccharolobus solfataricus]; SSO2493 (locus name) [Saccharolobus solfataricus]